ALPL: pathway-derived functional interactions
Reactome functional interaction network. Organism: Homo sapiens.

ALPL is acted on by [catalysis] GPLD1.